Pyridoxal 5'-phosphate biosynthesis

Organism: Oryza sativa
Source: Plant Reactome R-OSA-1119594; GO: pyridoxal 5'-phosphate biosynthetic process (GO:0042823)

Part of: Cofactor biosyntheses

pyridoxal 5'-phosphate biosynthesis
Developed by Gramene.org

Steps in order:

(1) D-erythrose-4-phosphate+NAD++H2O->erythronate-4-phosphate+NADH+H+
D-erythrose-4-phosphate is converted to erythronate-4-phosphate by enzymatic activity of an unknown gene product.
Equation: D-erythrose-4-phosphate + H2O + NAD+ -> erythronate-4-phosphate + 2 H+ + NADH
Location: cytosol
Where:
  erythronate-4-phosphate = 4-phospho-D-erythronic acid
Followed by: step 2

(2) erythronate-4-phosphate+NAD+->2-oxo-3-hydroxy-4-phosphobutanoate+NADH+H+
Erythronate-4-phosphate is converted to 2-oxo-3-hydroxy-4-phosphobutanoate by enzymatic activity of an unknown gene product.
Equation: erythronate-4-phosphate + NAD+ -> 2-oxo-3-hydroxy-4-phosphobutanoate + H+ + NADH
Location: cytosol
Where:
  2-oxo-3-hydroxy-4-phosphobutanoate = (R)-3-hydroxy-2-oxo-4-phosphonooxybutanoic acid
Followed by: step 3

(3) 2-oxo-3-hydroxy-4-phosphobutanoate+L-glutamate->4-(phosphonooxy)-threonine+alpha-ketoglutarate
2-oxo-3-hydroxy-4-phosphobutanoate is converted to 4-(phosphonooxy)-threonine by enzymatic activity of an unknown gene product.
Equation: 2-oxo-3-hydroxy-4-phosphobutanoate + L-Glu -> 4-(phosphonooxy)-threonine + 2OG
Location: cytosol
Where:
  L-Glu = L-glutamate(1-)
  4-(phosphonooxy)-threonine = 4-(phosphonooxy)-L-threonine
  2OG = 2-oxoglutarate(2-)
Followed by: step 4

(4) 4-hydroxythreonine-4-phosphate dehydrogenase
4-(phosphonooxy)-threonine is converted to (2S)-2-amino-3-oxo-4-phosphonooxybutanoate by enzymatic activity of an unknown gene product.
Equation: 4-(phosphonooxy)-threonine + NAD+ -> (2S)-2-amino-3-oxo-4-phosphonooxybutanoate + NADH + H+
Location: cytosol
Where:
  (2S)-2-amino-3-oxo-4-phosphonooxybutanoate = 2-amino-3-oxo-4-(phosphonooxy)butanoic acid
Followed by: step 5

(5) (2S)-2-amino-3-oxo-4-phosphonooxybutanoate+H+->1-amino-propan-2-one-3-phosphate+CO2
Equation: (2S)-2-amino-3-oxo-4-phosphonooxybutanoate + H+ -> 1-amino-propan-2-one-3-phosphate + CO2
Location: cytosol
Followed by: step 7

(6) 1-deoxy-D-xylulose-5-phosphate synthase
D-glyceraldehyde-3-phosphate is converted to 1-deoxy-D-xylulose 5-phosphate by enzymatic activity of 1-deoxy-D-xylulose-5-phosphate synthase.
Equation: D-glyceraldehyde-3-phosphate + PYR -> 1-deoxy-D-xylulose 5-phosphate + CO2
Location: cytosol
Catalyst: 1-deoxy-D-xylulose-5-phosphate synthase, 1-deoxy-D-xylulose-5-phosphate synthase activity (EC 2.2.1.7)
Where:
  D-glyceraldehyde-3-phosphate = glyceraldehyde 3-phosphate
  PYR = pyruvate
  1-deoxy-D-xylulose-5-phosphate synthase = any of transketolase (LOC_OS05G33840.1) (CLA1), transketolase (LOC_OS07G09190.1) (Os07g0190000), transketolase (LOC_OS06G05100.1)
Followed by: step 7
Leads on, in another pathway, to: 2-C-methyl-D-erythritol-4-phosphate+NADP+->1-deoxy-D-xylulose 5-phosphate+NADPH (in Methylerythritol phosphate pathway); L-tyrosine+1-deoxy-D-xylulose 5-phosphate+a ThiS persulfide->a ThiF protein+4-methyl-5-(beta-hydroxyethyl)thiazole phosphate+4-hydroxybenzyl alcohol+C1 of tyrosine+a ThiS sulfur-carrier protein (in Thiamine biosynthesis)

(7) 1-deoxy-D-xylulose 5-phosphate+1-amino-propan-2-one-3-phosphate->pyridoxine-5'-phosphate+phosphate+H2O
1-deoxy-D-xylulose 5-phosphate and 1-amino-propan-2-one-3-phosphate are combined to form pyridoxine-5'-phosphate by enzymatic activity of an unknown gene product.
Equation: 1-deoxy-D-xylulose 5-phosphate + 1-amino-propan-2-one-3-phosphate -> PDXP + 2 H2O + Pi
Location: cytosol
Where:
  PDXP = pyridoxine 5'-phosphate
Followed by: step 8

(8) pyridoxal 5'-phosphate synthase
Pyridoxine-5'-phosphate is converted to pyridoxal 5'-phosphate by enzymatic activity of pyridoxal 5'-phosphate synthase.
Equation: PDXP + O2 -> H2O2 + PXLP
Location: cytosol
Catalyst: pyridoxal 5'-phosphate synthase, pyridoxamine phosphate oxidase activity (EC 1.4.3.5)
Where:
  PXLP = pyridoxal 5'-phosphate(2-)
  pyridoxal 5'-phosphate synthase = any of pyridoxamine 5'-phosphate oxidase family protein (LOC_OS03G02450.1) (Os03g0115500), pyridoxamine 5'-phosphate oxidase family protein (LOC_OS02G05500.1) (Os02g0148400), pyridoxamine 5'-phosphate oxidase family protein (LOC_OS10G23120.1) (Os10g0377800)
Follows, from another pathway: ATP+pyridoxine->ADP+pyridoxine-5'-phosphate (in Pyridoxal 5'-phosphate salvage pathway)

Genes (6): CLA1, LOC_Os06g05100, Os02g0148400, Os03g0115500, Os07g0190000, Os10g0377800